2-pentylcinnamaldehyde
Homo sapiens, Comparative Toxicogenomics Database, MeSH C037028

Effects on cell and tissue processes:
- 2-pentylcinnamaldehyde results in increased positive regulation of leukocyte activation, in Leukocytes, Mononuclear (PMID 11312644)
